AMP biosynthesis via de novo pathway in Heliobacterium modesticaldum (strain ATCC 51547 / Ice1)

Class: Purine metabolism

Sub-pathway: AMP from IMP
Step 1 of 2: Adenylosuccinate synthetase, gene purA (Helmi_09640), UniProt B0TA52, EC 6.3.4.4
  IMP + L-aspartate + GTP = N(6)-(1,2-dicarboxyethyl)-AMP + GDP + phosphate + 2 H(+) [RHEA:15753]
  Cofactors: Mg(2+)
  Location: Cytoplasm
  Evidence for the pathway: by sequence model
